Curated chemical-gene interactions, Comparative Toxicogenomics Database
Organism: Rattus norvegicus

The compound affects the secretion of protein:
- Lhb (PMID 15601673)

Compound: molinate (MeSH C009821)
